Proteins related to resistance in HIGS lines infected with A. flavus
Multiplexed Host-Induced Gene Silencing of Aspergillus flavus Genes Confers Aflatoxin Resistance in Groundnut. Kalyani Prasad, et al. Toxins (Basel). 2023 May;15(5). PMC10223772, F5

Overview of the A. flavus–groundnut interaction showing proteins related to resistance in HIGS lines infected with A. flavus. Detailed information on these proteins is shown in Table 2 and Supplementary Table S7. Information on proteins related to calcium signaling (Table 2), heat shock proteins (Table 2), phytohormones (Table 2), transcription factors (Table 2), mitogen-activated protein kinase (MAPK), (Table S7), secondary metabolic pathway genes, lipoxygenase (LOX), glycerol-3-phosphate acyltransferase (GPAT), lysophosphatidyl acyltransferase (LPAT), phospholipase D (PLD), sphingolipid Δ-8 desaturase (SLD), ceramide kinase-related protein (CERKL), and phosphatidylserine decarboxylase proenzyme 1 (PISD-1) are presented in Table 2. While the upregulated and downregulated proteins at 0, 30, 48, and 72 hpi are indicated as green and red squares, the absent proteins are indicated as white squares

Candidate Homo sapiens genes, from OCR of the figure and alias matching: TF, ERF, MYB, CERKL, LOX
